Macrophage markers
Homo sapiens pathway, WikiPathways WP4146
This pathway was inferred from Mus musculus pathway WP2271 (rev 69962)] with a 90.0% conversion rate.
Classified as: macrophage

Overview of macrophage markers. Macrophages are cells within the tissues that originate from specific white blood cells called monocytes. 

Based on this list and tissue-specific gene expression from GeneAtlas.

Proteins on this pathway have targeted assays available via the CPTAC Assay Portal.


Also drawn, without a connecting line: CD14; CD68; F3; CD163; LYZ; CD86; CD74; CD83; Cd52; RAC2

Genes and proteins (10): CD83, CD14, CD68, F3, CD163, CD86, CD74, CD52, RAC2, LYZ

Diagram labels: Macrophage markers; Immune cell specific expression (based on GeneAtlas)
Literature for components:
- CD14: PMID 12446022, 9286353
- CD68: PMID 16888915
- F3: PMID 16132226
- CD163: PMID 15491976, 12115225, 16047947
- LYZ: PMID 9831245
References:
- Töröcsik D et al. (2005) Identification of factor XIII-A as a marker of alternative macrophage activation. Cell Mol Life Sci. PMID 16132226
- Kunz-Schughart LA et al. (2003) [The "classical" macrophage marker CD68 is strongly expressed in primary human fibroblasts]. Verh Dtsch Ges Pathol. PMID 16888915
- Aperlo C et al. (1998) Synergistic effects of colony-stimulating factor 1 and leukemia inhibitory factor in inducing early myeloid cell differentiation. Cell Growth Differ. PMID 9831245
- Lau SK et al. (2004) CD163: a specific marker of macrophages in paraffin-embedded tissue samples. Am J Clin Pathol. PMID 15491976
- Fonseca JE et al. (2002) Macrophage subpopulations in rheumatoid synovium: reduced CD163 expression in CD4+ T lymphocyte-rich microenvironments. Arthritis Rheum. PMID 12115225
- Hiraoka A et al. (2005) Expression of CD163 in the liver of patients with viral hepatitis. Pathol Res Pract. PMID 16047947
- Brettschneider J et al. (2002) The macrophage activity marker sCD14 is increased in patients with multiple sclerosis and upregulated by interferon beta-1b. J Neuroimmunol. PMID 12446022
- Mahnke K et al. (1997) CD14 is expressed by subsets of murine dendritic cells and upregulated by lipopolysaccharide. Adv Exp Med Biol. PMID 9286353